Midbody ring
Organism: Homo sapiens
Source: HPA subcellular, location

Members (23):
AGAP2, C9orf72, CCDC66, CELF2, CEP112, CTTNBP2, DVL3, EFCAB12, FAM222A, GFM2, GXYLT2, IGFN1, KIF14, KIF23, L3MBTL1, LMO4, MICAL3, PARP8, PDE4C, PPAT, RDH8, RNF41, USP3